EC 3.5.1.53: N-carbamoylputrescine amidase

Reaction catalysed:
- N-carbamoylputrescine + H2O + 2 H(+) = putrescine + NH4(+) + CO2
Class: Hydrolases (EC 3.-.-.-) > Acting on carbon-nitrogen bonds, other than peptide bonds (EC 3.5.-.-) > In linear amides (EC 3.5.1.-)
Rhea reactions: N-carbamoylputrescine + H2O + 2 H(+) = putrescine + NH4(+) + CO2 (RHEA:22284)
Pathways recorded on its proteins:
- Amine and polyamine biosynthesis; putrescine biosynthesis via agmatine pathway; putrescine from N-carbamoylputrescine (amidase route) (4)

Swiss-Prot proteins (4 in 4 organisms):
- Arabidopsis thaliana (Mouse-ear cress): CPA (Q8VYF5)
- Oryza sativa subsp. japonica (Rice): CPA (Q93XI4)
- Solanum lycopersicum (Tomato) (Lycopersicon esculentum): CPA (Q9XGI9)
- Solanum tuberosum (Potato): CPA (Q3HVN1)
